S-adenosylmethioninamine biosynthesis in Alkaliphilus oremlandii (strain OhILAs) (Clostridium oremlandii (strain OhILAs))

Class: Amine and polyamine biosynthesis

Sub-pathway: S-adenosylmethioninamine from S-adenosyl-L-methionine
Step 1 of 1: S-adenosylmethionine decarboxylase proenzyme, gene speD (Clos_0382), UniProt A8MLM7, EC 4.1.1.50
  S-adenosyl-L-methionine + H(+) = S-adenosyl 3-(methylsulfanyl)propylamine + CO2 [RHEA:15981]
  Cofactors: pyruvate
  Evidence for the pathway: by sequence model
